Design and Evaluation of Quinoline-derived Fluorophores for Labeling Amyloid Beta 1–42 in Alzheimer’s Disease
Design and Evaluation
of Quinoline-derived Fluorophores
for Labeling Amyloid Beta 1–42 in Alzheimer’s Disease. Alma Victoria Sánchez-Mendoza, et al. ACS Omega. 2026 Jan 29;11(5). PMC12903005, F1

Chemical synthesis pathway of compounds 2QnCN, 3QnCN, 3QnB, and 4QnBB
